hsa-mir-146a-5p
Type: microRNA
Organism: Homo sapiens
Identifier: URS000050B527_9606

Targets:
1. hsa-mir-146a-5p (microRNA) represses the expression of CD84 by post transcriptional regulation. PMID 25743066
2. hsa-mir-146a-5p (microRNA) represses the expression of FERMT1 by post transcriptional regulation. PMID 28595995
3. hsa-mir-146a-5p (microRNA) represses the expression of ICOS by post transcriptional regulation. PMID 25743066
4. hsa-mir-146a-5p (microRNA) represses the expression of IRAK1 by post transcriptional regulation. PMID 25623956
5. hsa-mir-146a-5p (microRNA) represses the expression of SLAMF1 by post transcriptional regulation. PMID 25743066
6. hsa-mir-146a-5p (microRNA) represses the expression of SLAMF6 by post transcriptional regulation. PMID 25743066